Organism: Pseudomonas paraeruginosa PA7
EC: 1.3.3.3
Copies in the complex: 2

## Reactions catalysed
Coproporphyrinogen III + 2 Hydrogen Ion + Oxygen => 2 Water + 2 Carbon dioxide + Protoporphyrinogen IX

## Function
Involved in the heme biosynthesis. Catalyzes the aerobic oxidative decarboxylation of propionate groups of rings A and B of coproporphyrinogen-III to yield the vinyl groups in protoporphyrinogen-IX.

Enzyme or complex: coproporphyrinogen III oxidase (Oxygen-dependent coproporphyrinogen-III oxidase, hemF, UniProt A6UX86)